Sco-GEM: L-galactose degradation
Organism: Streptomyces coelicolor A3(2)
1 reaction and 1 gene.
The model file names no subsystems; reactions are grouped by the subsystem or pathway that their identifiers have in BiGG, VMH, KEGG or MetaCyc, so a group may be only a fragment of its pathway.

1. L-galactose dehydrogenase (LGALACD)
   L-Galactopyranose + Nicotinamide adenine dinucleotide phosphate → L-galactono-1,5-lactone + H+ + Nicotinamide adenine dinucleotide phosphate - reduced  (cytoplasm)
   Genes: G_SCO7162